Reaction: D-alanine (MNXM1105731) + Und-PP-[beta-D-GlcNAc-(1->4)]-MurNAc-L-Ala-gamma-D-iGln-(6-N-beta-D-Asn)-L-Lys-D-Ala (MNXM12373) = Und-PP-[beta-D-GlcNAc-(1->4)]-MurNAc-L-Ala-gamma-D-iGln-(6-N-beta-D-Asn)-L-Lys-D-Ala-D-Ala (MNXM12374) + H2O (WATER)
Mass and charge balanced.

The same reaction in each source database:
- MetaCyc: Und-PP-[beta-D-GlcNAc-(1->4)]-MurNAc-L-Ala-gamma-D-iGln-(6-N-beta-D-Asn)-L-Lys-D-Ala-D-Ala + H2O => Und-PP-[beta-D-GlcNAc-(1->4)]-MurNAc-L-Ala-gamma-D-iGln-(6-N-beta-D-Asn)-L-Lys-D-Ala + D-alanine

Names: serine-type D-Ala-D-Ala carboxypeptidase
EC numbers: 3.4.16.4 (serine-type D-Ala-D-Ala carboxypeptidase)
Source identifiers: MetaCyc RXN-22589
MetaNetX MNXR199411
